iECO103_1326: Cysteine Metabolism
Organism: Escherichia coli O103:H2 str. 12009
14 reactions and 25 genes.

1. Alanyl aminopeptidase (cys-gly), EC 3.4.11.2, 3.4.13.18, 3.4.11.23, 3.4.11.1, 3.4.13.-
   Cys Gly + H2O → L-Cysteine + Glycine  (cytosol)
   Genes: pepD [ECO103_0252] or pepN [ECO103_0977] or pepA [ECO103_5056] or pepB [ECO103_3040]

2. Cysteine Desulfhydrase, EC 4.4.1.28, 4.4.1.8, 4.4.1.1
   L-Cysteine + H2O → Hydrogen sulfide + Ammonium + Pyruvate  (cytosol)
   Genes: tnaA [ECO103_4450] or metC [ECO103_3690]

3. Cysteine synthase, EC 2.5.1.47, 2.5.1.65
   O-Acetyl-L-serine + Hydrogen sulfide → Acetate + L-Cysteine + H+  (cytosol)
   Genes: cysK [ECO103_2933] or cysM [ECO103_2939]

4. L-cysteine sulfinic acid desulfurase, EC 4.1.1.12, 4.4.1.1
   3-Sulfino-L-alanine + 2 H+ → L-Alanine + Sulfur dioxide  (cytosol)
   Genes: csdA [ECO103_3353]

5. D-cysteine desulfhydrase, EC 4.4.1.15
   D-Cysteine + H2O → Hydrogen sulfide + Ammonium + Pyruvate  (cytosol)
   Genes: dcyD [ECO103_2175]

6. 3-mercaptopyruvate sulfurtransferase, EC 2.8.1.2
   Hydrogen cyanide + Mercaptopyruvate → H+ + Pyruvate + Thiocyanate  (cytosol)
   Genes: sseA [ECO103_3038]

7. Sulfate adenyltransferase, EC 2.7.7.4
   ATP + GTP + H2O + Sulfate → Adenosine 5'-phosphosulfate + GDP + Phosphate + Diphosphate  (cytosol)
   Genes: cysN [ECO103_3293] and cysD [ECO103_3294]

8. Adenylyl-sulfate kinase, EC 2.7.1.25
   Adenosine 5'-phosphosulfate + ATP → ADP + H+ + 3'-Phosphoadenylyl sulfate  (cytosol)
   Genes: cysC [ECO103_3292]

9. Phosphoadenylyl-sulfate reductase (thioredoxin), EC 1.8.4.8
   3'-Phosphoadenylyl sulfate + Reduced thioredoxin → 2 H+ + Adenosine 3',5'-bisphosphate + Sulfite + Oxidized thioredoxin  (cytosol)
   Genes: (cysH [ECO103_3306] and trxC [ECO103_3161]) or (cysH [ECO103_3306] and trxA [ECO103_4384])

10. 3',5'-bisphosphate nucleotidase, EC 3.1.3.7, 3.1.3.97
   H2O + Adenosine 3',5'-bisphosphate → AMP + Phosphate  (cytosol)
   Genes: cysQ [ECO103_5013]

11. Sulfite reductase (NADPH2), EC 1.8.1.2
   5 H+ + 3 NADPH + Sulfite → 3 H2O + Hydrogen sulfide + 3 NADP+  (cytosol)
   Genes: cysI [ECO103_3307] and cysJ [ECO103_3308]

12. Phosphoadenylyl-sulfate reductase (glutaredoxin), EC 1.8.4.8
   Glutaredoxin (reduced) + 3'-Phosphoadenylyl sulfate → Glutaredoxin (oxidized) + 2 H+ + Adenosine 3',5'-bisphosphate + Sulfite  (cytosol)
   Genes: (cysH [ECO103_3306] and grxA [ECO103_0893]) or (cysH [ECO103_3306] and grxB [ECO103_1109]) or (cysH [ECO103_3306] and ydhD [ECO103_1795]) or (cysH [ECO103_3306] and grxC [ECO103_4569])

13. Serine O-acetyltransferase, EC 2.3.1.30
   Acetyl-CoA + L-Serine ⇌ O-Acetyl-L-serine + CoA  (cytosol)
   Genes: cysE [ECO103_4572]

14. S-sulfo-L-cysteine sulfite lyase
   2 Reduced glutathione + S-Sulfo-L-cysteine → L-Cysteine + Oxidized glutathione + H+ + Sulfite  (cytosol)